Curated chemical-gene interactions, Comparative Toxicogenomics Database (part 2 of 8)
Organism: Homo sapiens

- [the compound results in increased phosphorylation of BCL2 protein] which results in increased susceptibility to Cisplatin (PMID 12709826)
- [pifithrin co-treated with the compound] results in increased phosphorylation of BCL2 protein (PMID 18516295)
- [piperine analog co-treated with the compound] results in decreased expression of BCL2 protein (PMID 37244399)
- Quercetin inhibits the reaction [the compound results in increased phosphorylation of BCL2 protein] (PMID 11597122)
- Resveratrol inhibits the reaction [the compound results in increased phosphorylation of BCL2 protein] (PMID 12510025)
- Staurosporine inhibits the reaction [the compound results in increased phosphorylation of BCL2 protein] (PMID 15907805)
- [Tretinoin co-treated with the compound] results in decreased expression of BCL2 protein (PMID 17701358)
- [Tretinoin co-treated with the compound] results in increased phosphorylation of BCL2 protein (PMID 18098270)
- TYMP inhibits the reaction [the compound results in increased phosphorylation of BCL2 protein] (PMID 15907805)
- BCL2L1 protein results in decreased susceptibility to the compound (PMID 11468182, 16080463, 16275990)
- Curcumin inhibits the reaction [the compound results in increased expression of BCL2L1 protein] (PMID 16243823)
- [CXCL8 results in increased expression of BCL2L1 mRNA] which results in decreased susceptibility to the compound (PMID 21742513)
- [CXCL8 results in increased expression of BCL2L1 protein] which results in decreased susceptibility to the compound (PMID 21742513)
- [esculetin co-treated with the compound] results in decreased expression of BCL2L1 protein (PMID 16051289)
- [Cisplatin co-treated with the compound] results in increased expression of BCL6 mRNA (PMID 20705681)
- BECN1 mRNA affects the susceptibility to [the compound co-treated with Fluorouracil co-treated with Doxorubicin co-treated with Cyclophosphamide] (PMID 16896004)
- BECN1 protein affects the susceptibility to the compound (PMID 31993881)
- BGN protein affects the susceptibility to the compound (PMID 16217747)
- [Tretinoin co-treated with the compound] results in increased cleavage of BID protein (PMID 18098270)
- BIRC2 protein affects the susceptibility to the compound (PMID 16217747)
- Curcumin inhibits the reaction [the compound results in increased expression of BIRC2 protein] (PMID 16243823)
- [Tretinoin co-treated with the compound] results in decreased expression of BIRC2 protein (PMID 17701358, 18098270)
- Curcumin inhibits the reaction [the compound results in increased expression of BIRC3 protein] (PMID 16243823)
- [Tretinoin co-treated with the compound] results in decreased expression of BIRC3 protein (PMID 17701358, 18098270)
- 4-((3-bromophenyl)amino)-6,7-dimethoxyquinazoline inhibits the reaction [the compound results in increased expression of BIRC5] (PMID 16211241)
- [4-(6-cyclohexylmethoxy-9H-purin-2-ylamino)-N,N-diethylbenzamide co-treated with the compound] results in decreased expression of BIRC5 protein (PMID 16170024)
- BIRC5 protein results in decreased susceptibility to the compound (PMID 16202317)
- BIRC5 results in decreased susceptibility to the compound (PMID 19133282)
- the compound affects the reaction [BIRC5 protein affects the susceptibility to Melphalan] (PMID 16373717)
- Prodigiosin inhibits the reaction [the compound results in increased expression of BIRC5 protein] (PMID 19133282)
- [Tretinoin co-treated with the compound] results in decreased expression of BIRC5 protein (PMID 17701358, 18098270)
- Vorinostat inhibits the reaction [the compound results in increased expression of BIRC5 protein] (PMID 19875160)
- [Cisplatin co-treated with the compound] results in decreased expression of BMP2 mRNA (PMID 20705681)
- BMP7 mRNA results in increased susceptibility to the compound (PMID 16322897)
- BTG3 mRNA affects the susceptibility to [the compound co-treated with Fluorouracil co-treated with Doxorubicin co-treated with Cyclophosphamide] (PMID 16896004)
- [Arsenic Trioxide co-treated with the compound] promotes the reaction [BUB1B protein binds to CDC20 protein] (PMID 19781537)
- [Arsenic Trioxide co-treated with the compound] results in increased expression of BUB1B protein modified form (PMID 19781537)
- BUB1B protein affects the susceptibility to the compound (PMID 18691855)
- CA12 mRNA affects the susceptibility to [the compound co-treated with Fluorouracil co-treated with Doxorubicin co-treated with Cyclophosphamide] (PMID 16896004)
- CAMK2B protein affects the susceptibility to the compound (PMID 16217747)
- benzyloxycarbonyltyrosyl-valyl-alanyl-aspartic acid fluoromethyl ketone inhibits the reaction [the compound results in increased expression of and results in increased cleavage of CASP1 protein] (PMID 31993881)
- benzyloxycarbonyltyrosyl-valyl-alanyl-aspartic acid fluoromethyl ketone inhibits the reaction [the compound results in increased expression of CASP1 mRNA] (PMID 31993881)
- [the compound co-treated with Metformin] results in increased expression of CASP1 mRNA (PMID 29309887)
- the compound results in increased expression of and results in increased cleavage of CASP1 protein (PMID 31993881)
- [Tretinoin co-treated with the compound] results in increased expression of CASP12 protein (PMID 17701358)
- [the compound co-treated with Metformin] results in increased expression of CASP14 mRNA (PMID 29309887)
- [4-(6-cyclohexylmethoxy-9H-purin-2-ylamino)-N,N-diethylbenzamide co-treated with the compound] results in increased activity of CASP3 protein (PMID 16170024)
- [6-((3-chloro)anilino)-2-(isopropyl-2-hydroxyethylamino)-9-isopropylpurine co-treated with the compound] results in increased activity of CASP3 protein (PMID 16170024)
- alvocidib promotes the reaction [the compound results in increased activity of CASP3 protein] (PMID 10430095)
- CD40LG protein inhibits the reaction [the compound promotes the reaction [CASP3 protein results in increased cleavage of PARP1 protein]] (PMID 16545138)
- Cholestanols promotes the reaction [the compound results in increased expression of CASP3 protein] (PMID 33422634)
- CXCL8 inhibits the reaction [the compound results in increased activity of CASP3 protein] (PMID 21742513)
- [Doxorubicin co-treated with the compound co-treated with Fluorouracil] results in increased activity of CASP3 protein (PMID 16168113)
- [Doxorubicin co-treated with the compound] results in increased activity of CASP3 protein (PMID 16168113)
- [esculetin co-treated with the compound] results in increased cleavage of and results in increased activity of CASP3 protein (PMID 16051289)
- [fisetin co-treated with the compound] results in increased expression of CASP3 mRNA (PMID 26884726)
- Glucosides promotes the reaction [the compound results in increased expression of CASP3 protein] (PMID 33422634)
- inostamycin promotes the reaction [the compound results in increased expression of CASP3 protein modified form] (PMID 9818034)
- [Luteolin co-treated with the compound] results in increased cleavage of CASP3 protein (PMID 24525192)
- MAP2K4 protein affects the reaction [the compound results in increased activity of CASP3 protein] (PMID 10075725)
- MAP3K5 protein affects the reaction [the compound results in increased activity of CASP3 protein] (PMID 10075725)
- MAPK8 protein affects the reaction [the compound results in increased activity of CASP3 protein] (PMID 10075725)
- Nicotine inhibits the reaction [the compound results in increased activity of CASP3 protein] (PMID 20106947)
- N-(oxo-5,6-dihydrophenanthridin-2-yl)-N,N-dimethylacetamide hydrochloride inhibits the reaction [the compound results in increased activity of CASP3 protein] (PMID 19426673)
- [the compound co-treated with Carboplatin co-treated with Gallic Acid] results in increased expression of CASP3 mRNA (PMID 33002289)
- [the compound co-treated with Carboplatin co-treated with Gallic Acid] results in increased expression of CASP3 protein (PMID 33002289)
- [the compound co-treated with Carboplatin] results in increased expression of CASP3 mRNA (PMID 33002289)
- [the compound co-treated with Carboplatin] results in increased expression of CASP3 protein (PMID 33002289)
- [the compound co-treated with Cisplatin] results in increased activity of CASP3 protein (PMID 12709826)
- [the compound co-treated with Gallic Acid] results in increased expression of CASP3 mRNA (PMID 33002289)
- [the compound co-treated with Gallic Acid] results in increased expression of CASP3 protein (PMID 33002289)
- the compound promotes the reaction [CASP3 protein results in increased cleavage of PARP1 protein] (PMID 16545138)
- the compound promotes the reaction [Cholestanols results in increased expression of CASP3 protein] (PMID 33422634)
- the compound promotes the reaction [Glucosides results in increased expression of CASP3 protein] (PMID 33422634)
- the compound promotes the reaction [norcantharidin results in increased expression of CASP3 protein modified form] (PMID 34272796)
- the compound promotes the reaction [NSC 74859 results in decreased expression of CASP3 protein] (PMID 24525192)
- the compound results in increased activity of and results in increased cleavage of CASP3 protein (PMID 10516758, 17399942)
- the compound results in increased cleavage of and results in increased activity of CASP3 protein (PMID 18521433, 19815708, 24126434)
- the compound results in increased expression of and results in increased activity of CASP3 protein (PMID 16140185)
- palbociclib inhibits the reaction [the compound results in increased activity of CASP3 protein] (PMID 22302033)
- [PD168393 co-treated with the compound] results in increased cleavage of and results in increased activity of CASP3 protein (PMID 16413505)
- [pifithrin co-treated with the compound] results in increased cleavage of and results in increased activity of CASP3 protein (PMID 18516295)
- [piperine analog co-treated with the compound] results in increased cleavage of CASP3 protein (PMID 37244399)
- [Sirolimus co-treated with the compound] results in increased cleavage of CASP3 protein (PMID 15753396)
- [tipifarnib co-treated with the compound] results in increased activity of CASP3 protein (PMID 15728126)
- [Tretinoin co-treated with the compound] results in increased activity of CASP3 protein (PMID 17701358)
- TYMP mutant form promotes the reaction [the compound results in increased cleavage of CASP3 protein] (PMID 15492279)
- [the compound co-treated with Metformin] results in increased expression of CASP4 mRNA (PMID 29309887)
- [the compound co-treated with Metformin] results in increased expression of CASP5 mRNA (PMID 29309887)
- [Calcitriol co-treated with Curcumin] promotes the reaction [the compound results in increased expression of CASP7 protein] (PMID 31628941)
- Calcitriol inhibits the reaction [Curcumin inhibits the reaction [the compound results in increased expression of CASP7 protein]] (PMID 31628941)
- Calcitriol inhibits the reaction [the compound results in increased expression of CASP7 protein] (PMID 31628941)
- Curcumin inhibits the reaction [Calcitriol inhibits the reaction [the compound results in increased expression of CASP7 protein]] (PMID 31628941)
- Curcumin inhibits the reaction [the compound results in increased expression of CASP7 protein] (PMID 31628941)
- [Doxorubicin co-treated with the compound co-treated with Fluorouracil] results in increased activity of CASP7 protein (PMID 16168113)
- palbociclib inhibits the reaction [the compound results in increased activity of CASP7 protein] (PMID 22302033)
- [Resveratrol co-treated with the compound] results in increased cleavage of and results in increased activity of CASP7 protein (PMID 14749477)
- [Sirolimus co-treated with the compound] results in increased cleavage of CASP7 protein (PMID 15753396)
- [Doxorubicin co-treated with the compound co-treated with Fluorouracil] results in increased activity of CASP8 protein (PMID 16168113)
- [Doxorubicin co-treated with the compound] results in increased activity of CASP8 protein (PMID 16168113)
- [esculetin co-treated with the compound] results in increased cleavage of and results in increased activity of CASP8 protein (PMID 16051289)
- [Luteolin co-treated with the compound] results in increased cleavage of CASP8 protein (PMID 24525192)
- [the compound co-treated with Metformin] results in increased expression of CASP8 mRNA (PMID 29309887)
- the compound promotes the reaction [norcantharidin results in increased expression of CASP8 protein modified form] (PMID 34272796)
- the compound promotes the reaction [NSC 74859 results in decreased expression of CASP8 protein] (PMID 24525192)
- [Resveratrol co-treated with the compound] results in increased cleavage of and results in increased activity of CASP8 protein (PMID 14749477)
- [Tretinoin co-treated with the compound] results in increased cleavage of CASP8 protein (PMID 18098270)
- [TYMP mutant form co-treated with the compound] results in increased cleavage of CASP8 protein (PMID 15492279)
- [4-(6-cyclohexylmethoxy-9H-purin-2-ylamino)-N,N-diethylbenzamide co-treated with the compound] results in increased activity of CASP9 protein (PMID 16170024)
- [6-((3-chloro)anilino)-2-(isopropyl-2-hydroxyethylamino)-9-isopropylpurine co-treated with the compound] results in increased activity of CASP9 protein (PMID 16170024)
- [benzyloxycarbonyl-leucyl-glutamyl-histidyl-aspartic acid fluoromethyl ketone results in decreased activity of CASP9 protein] affects the reaction [SOD2 protein results in decreased susceptibility to the compound] (PMID 18594523)
- [benzyloxycarbonyl-leucyl-glutamyl-histidyl-aspartic acid fluoromethyl ketone results in decreased activity of CASP9 protein] which results in decreased susceptibility to the compound (PMID 18594523)
- [Calcitriol co-treated with the compound] results in increased expression of CASP9 protein (PMID 31628941)
- Calcitriol inhibits the reaction [the compound results in increased expression of CASP9 protein] (PMID 31628941)
- CASP9 protein affects the susceptibility to the compound (PMID 17652622)
- [Curcumin co-treated with Calcitriol] promotes the reaction [the compound results in increased expression of CASP9 protein] (PMID 31628941)
- Curcumin promotes the reaction [[Calcitriol co-treated with the compound] results in increased expression of CASP9 protein] (PMID 31628941)
- [Doxorubicin co-treated with the compound] results in increased activity of CASP9 protein (PMID 16168113)
- Fluorouracil promotes the reaction [[Doxorubicin co-treated with the compound] results in increased activity of CASP9 protein] (PMID 16168113)
- [NOTCH1 protein results in decreased susceptibility to the compound] which results in decreased expression of CASP9 protein modified form (PMID 34048126)
- [the compound co-treated with Calcitriol] promotes the reaction [Curcumin results in increased expression of CASP9 protein] (PMID 31628941)
- [the compound co-treated with Curcumin] promotes the reaction [Calcitriol results in increased expression of CASP9 protein] (PMID 31628941)
- the compound promotes the reaction [Curcumin results in increased expression of CASP9 protein] (PMID 31628941)
- the compound promotes the reaction [Glucosides results in increased expression of CASP9 protein] (PMID 33422634)
- the compound promotes the reaction [norcantharidin results in increased expression of CASP9 protein modified form] (PMID 34272796)
- the compound results in increased cleavage of and results in increased activity of CASP9 protein (PMID 24126434)
- [Resveratrol co-treated with the compound] results in increased cleavage of and results in increased activity of CASP9 protein (PMID 14749477)
- [Sirolimus co-treated with the compound] results in increased cleavage of CASP9 protein (PMID 15753396)
- [Tretinoin co-treated with the compound] results in increased cleavage of and results in increased activity of CASP9 protein (PMID 17701358)
- CAT protein affects the susceptibility to the compound (PMID 16217747)
- CAT results in increased susceptibility to the compound (PMID 21689642)
- CAV1 mRNA results in increased susceptibility to the compound (PMID 16322897)
- CCL2 results in increased susceptibility to the compound (PMID 21187454)
- CCN1 protein results in increased susceptibility to the compound (PMID 16734730)
- [Cisplatin co-treated with the compound] affects the expression of CCN2 mRNA (PMID 20705681)
- 4-(4-(N-benzoylamino)anilino)-6-methoxy-7-(3-(1-morpholino)propoxy)quinazoline inhibits the reaction [the compound results in increased expression of CCNB1 protein] (PMID 24748653)
- alvocidib inhibits the reaction [the compound results in increased expression of CCNB1 protein] (PMID 10430095)
- CCNB1 protein results in increased susceptibility to the compound (PMID 16849574)
- CDK7 protein affects the reaction [the compound results in increased activity of [CDK2 protein binds to CCNB1 protein]] (PMID 14646529)
- [FV-429 compound co-treated with Oxygen deficiency co-treated with the compound] affects the expression of CCNB1 protein (PMID 34648812)
- [FV-429 compound co-treated with the compound] results in increased expression of CCNB1 protein (PMID 34648812)
- HIF1A protein affects the reaction [the compound inhibits the reaction [Oxygen deficiency results in decreased expression of CCNB1 protein]] (PMID 34648812)
- [the compound co-treated with Metformin] results in decreased expression of CCNB1 mRNA (PMID 29309887)
- the compound inhibits the reaction [Oxygen deficiency results in decreased expression of CCNB1 protein] (PMID 34648812)
- the compound promotes the reaction [norcantharidin results in decreased expression of CCNB1 protein] (PMID 34272796)
- the compound results in increased activity of [CDK2 protein binds to CCNB1 protein] (PMID 14646529)
- the compound results in increased expression of and results in increased activity of CCNB1 protein (PMID 16356831)
- [pifithrin co-treated with the compound] results in increased expression of CCNB1 protein (PMID 18516295)
- CCNB2 protein affects the susceptibility to the compound (PMID 16217747)
- [the compound co-treated with Metformin] results in decreased expression of CCNB2 mRNA (PMID 29309887)
- [the compound co-treated with Metformin] results in decreased expression of CCNC mRNA (PMID 29309887)
- Curcumin inhibits the reaction [the compound results in increased expression of CCND1 protein] (PMID 16243823)
- [the compound co-treated with Metformin] results in decreased expression of CCND1 mRNA (PMID 29309887)
- [the compound co-treated with Metformin] results in decreased expression of CCND2 mRNA (PMID 29309887)
- [NOTCH1 protein results in decreased susceptibility to the compound] which results in increased expression of CCNE1 protein (PMID 34048126)
- [the compound co-treated with Metformin] results in decreased expression of CCNE1 mRNA (PMID 29309887)
- [the compound co-treated with Metformin] results in decreased expression of CCNF mRNA (PMID 29309887)
- [the compound co-treated with Metformin] results in decreased expression of CCNG1 mRNA (PMID 29309887)
- [the compound co-treated with Metformin] results in decreased expression of CCNG2 mRNA (PMID 29309887)
- CD40LG protein results in decreased susceptibility to the compound (PMID 16545138)
- [the compound co-treated with Metformin] results in decreased expression of CD40LG mRNA (PMID 29309887)
- CD46 mRNA results in increased susceptibility to the compound (PMID 16322897)
- CD47 mRNA results in decreased susceptibility to the compound (PMID 16322897)
- CDA protein affects the susceptibility to the compound (PMID 18728667)
- [the compound co-treated with Metformin] results in decreased expression of CDC16 mRNA (PMID 29309887)
- [the compound co-treated with Metformin] results in decreased expression of CDC20 mRNA (PMID 29309887)
- [the compound co-treated with Metformin] results in decreased expression of CDC25A mRNA (PMID 29309887)
- [Arsenic Trioxide co-treated with the compound] results in increased expression of CDC25C protein modified form (PMID 19781537)
- [FV-429 compound co-treated with Oxygen deficiency co-treated with the compound] affects the phosphorylation of CDC25C protein (PMID 34648812)
- [FV-429 compound co-treated with the compound] results in increased phosphorylation of CDC25C protein (PMID 34648812)
- HIF1A protein affects the reaction [the compound affects the reaction [Oxygen deficiency results in decreased phosphorylation of CDC25C protein]] (PMID 34648812)
- the compound affects the reaction [Oxygen deficiency results in decreased phosphorylation of CDC25C protein] (PMID 34648812)
- the compound promotes the reaction [norcantharidin results in decreased expression of CDC25C protein] (PMID 34272796)
- [pifithrin co-treated with the compound] results in increased phosphorylation of CDC25C protein (PMID 18516295)
- [Arsenic Trioxide co-treated with the compound] results in increased expression of CDC27 protein modified form (PMID 19781537)
- [the compound co-treated with Metformin] results in decreased expression of CDC34 mRNA (PMID 29309887)
- [NOTCH1 protein results in decreased susceptibility to the compound] which results in increased expression of CDH2 protein (PMID 34048126)
- [Arsenic Trioxide co-treated with the compound] results in increased activity of CDK1 protein (PMID 19781537)
- [Arsenic Trioxide co-treated with the compound] results in increased expression of CDK1 protein modified form (PMID 19781537)
- bryostatin 1 inhibits the reaction [the compound results in increased activity of CDK1 protein] (PMID 10516758)
- [FV-429 compound co-treated with Oxygen deficiency co-treated with the compound] affects the phosphorylation of CDK1 protein (PMID 34648812)
- [FV-429 compound co-treated with the compound] results in increased phosphorylation of CDK1 protein (PMID 34648812)
- HIF1A protein affects the reaction [the compound promotes the reaction [Oxygen deficiency results in decreased phosphorylation of CDK1 protein]] (PMID 34648812)
- [the compound co-treated with Metformin] results in decreased expression of CDK1 mRNA (PMID 29309887)
- the compound promotes the reaction [Oxygen deficiency results in decreased phosphorylation of CDK1 protein] (PMID 34648812)
- [pifithrin co-treated with the compound] results in decreased phosphorylation of CDK1 protein (PMID 18516295)
- alvocidib inhibits the reaction [the compound results in increased activity of CDK2 protein] (PMID 10430095)
- [the compound co-treated with Metformin] results in decreased expression of CDK2 mRNA (PMID 29309887)
- [the compound co-treated with Metformin] results in decreased expression of CDK4 mRNA (PMID 29309887)
- [the compound co-treated with Metformin] results in decreased expression of CDK5R1 mRNA (PMID 29309887)
- [the compound co-treated with Metformin] results in decreased expression of CDK7 mRNA (PMID 29309887)
- [the compound co-treated with Metformin] results in decreased expression of CDK8 mRNA (PMID 29309887)
- [Cisplatin co-treated with the compound] results in increased expression of CDKN1A mRNA (PMID 20705681)
- [Doxorubicin co-treated with the compound] results in increased expression of CDKN1A protein (PMID 16168113)
- Fluorouracil promotes the reaction [[Doxorubicin co-treated with the compound] results in increased expression of CDKN1A protein] (PMID 16168113)
- Nicotine inhibits the reaction [the compound results in increased expression of CDKN1A protein] (PMID 16601104)
- [the compound results in increased expression of TP53 protein] which results in increased expression of CDKN1A mRNA (PMID 9041188)
- [PD168393 co-treated with the compound] results in increased expression of CDKN1A protein (PMID 16413505)
- pifithrin inhibits the reaction [the compound results in increased expression of CDKN1A protein] (PMID 18516295)
- [the compound co-treated with Metformin] results in increased expression of CDKN1B mRNA (PMID 29309887)
- CDKN2C protein affects the susceptibility to the compound (PMID 16217747)
- [Cisplatin co-treated with the compound] results in increased expression of CEACAM1 mRNA (PMID 20705681)
- Lovastatin promotes the reaction [the compound results in increased expression of CENPF protein] (PMID 12467231)
- Mevalonic Acid inhibits the reaction [the compound results in increased expression of CENPF protein] (PMID 12467231)
- CFLAR protein results in decreased susceptibility to the compound (PMID 16080463)
- [the compound co-treated with Metformin] results in decreased expression of CHEK1 mRNA (PMID 29309887)
- [the compound co-treated with Metformin] results in decreased expression of CHEK2 mRNA (PMID 29309887)
- CHFR protein modified form affects the susceptibility to the compound (PMID 17786301)
- CHFR protein results in decreased susceptibility to the compound (PMID 17786301)
- CLDN3 protein results in decreased susceptibility to the compound (PMID 16734730)
- CLU protein results in decreased susceptibility to the compound (PMID 15955107, 16308731)
- [Cisplatin co-treated with the compound] affects the expression of COL11A2 mRNA (PMID 20705681)
- COL15A1 mRNA results in decreased susceptibility to the compound (PMID 25199881)
- [Cisplatin co-treated with the compound] affects the expression of COL17A1 mRNA (PMID 20705681)
- COL1A2 mRNA results in increased susceptibility to the compound (PMID 25199881)
- [Cisplatin co-treated with the compound] results in increased expression of COL20A1 mRNA (PMID 20705681)
- [Cisplatin co-treated with the compound] affects the expression of COL3A1 mRNA (PMID 20705681)
- COL3A1 mRNA results in decreased susceptibility to the compound (PMID 25199881)
- [Cisplatin co-treated with the compound] results in decreased expression of COL4A2 mRNA (PMID 20705681)
- COL5A2 mRNA results in decreased susceptibility to the compound (PMID 25199881)
- COL6A3 protein affects the susceptibility to the compound (PMID 16217747)
- COL7A1 protein results in increased susceptibility to the compound (PMID 16734730)
- COPE protein affects the susceptibility to the compound (PMID 16217747)
- COX17 protein affects the susceptibility to the compound (PMID 16217747)
- [the compound co-treated with FV-429 compound co-treated with Oxygen deficiency] results in increased expression of CPT1A mRNA (PMID 34648812)
- CREG1 protein affects the susceptibility to the compound (PMID 16217747)
- [CSF3 protein co-treated with the compound] results in decreased abundance of Choline (PMID 9018096)
- [CSF3 protein co-treated with the compound] results in decreased abundance of Creatine (PMID 9018096)
- [CSF3 protein co-treated with the compound] results in decreased abundance of Inositol (PMID 9018096)
- [Cisplatin co-treated with the compound] results in decreased expression of CTBP1 mRNA (PMID 20705681)
- CTCF mRNA results in decreased susceptibility to the compound (PMID 16322897)
- CTNNB1 results in decreased susceptibility to the compound (PMID 22000491)
- [Oxygen deficiency co-treated with the compound co-treated with FV-429 compound co-treated with Deferoxamine] affects the localization of CTNNB1 protein (PMID 34648812)
- [the compound co-treated with FV-429 compound] inhibits the reaction [Oxygen deficiency results in increased expression of CTNNB1 protein] (PMID 34648812)
- CTNND2 mRNA affects the susceptibility to [the compound co-treated with Fluorouracil co-treated with Doxorubicin co-treated with Cyclophosphamide] (PMID 16896004)
- CTSL mRNA results in increased susceptibility to the compound (PMID 16322897)
- CTSL protein results in decreased susceptibility to the compound (PMID 31370861)
- CXCL5 protein affects the susceptibility to the compound (PMID 16217747)
- 2-(2-amino-3-methoxyphenyl)-4H-1-benzopyran-4-one inhibits the reaction [CXCL8 results in decreased susceptibility to the compound] (PMID 21742513)
- [Cisplatin co-treated with the compound] results in decreased expression of CXCL8 mRNA (PMID 20705681)
- CXCL8 protein affects the susceptibility to the compound (PMID 16217747)
- CXCL8 results in decreased susceptibility to the compound (PMID 21742513)
- [CXCL8 results in increased expression of XIAP mRNA] which results in decreased susceptibility to the compound (PMID 21742513)
- [CXCL8 results in increased expression of XIAP protein] which results in decreased susceptibility to the compound (PMID 21742513)
- the compound inhibits the reaction [Vinblastine results in increased stability of CXCL8 mRNA] (PMID 16499908)
- Wortmannin inhibits the reaction [CXCL8 results in decreased susceptibility to the compound] (PMID 21742513)
- [Cisplatin co-treated with the compound] results in increased expression of CXCR4 mRNA (PMID 20705681)
- CXCR4 mRNA results in decreased susceptibility to the compound (PMID 16322897)
- CXCR6 mRNA results in decreased susceptibility to the compound (PMID 16322897)
- [esculetin co-treated with the compound] affects the localization of CYCS protein (PMID 16051289)
- [PD168393 co-treated with the compound] affects the localization of CYCS protein (PMID 16413505)
- [Resveratrol co-treated with the compound] affects the localization of CYCS protein (PMID 14749477)
- [tipifarnib co-treated with the compound] affects the localization of CYCS protein (PMID 15728126)
- [the compound co-treated with Metformin] results in increased expression of CYP27B1 mRNA (PMID 29309887)
- Cyclohexenes analog inhibits the reaction [CYP2C8 protein results in increased metabolism of the compound] (PMID 20452209)

Compound: Paclitaxel (MeSH D017239)
